Organism: Drosophila melanogaster
Source: miRTarBase
Content: experimentally tested microRNA to target interactions; genes are those of the organism named

Repressed targets with strong evidence (1):
- smo (smoothened): Luciferase reporter assay; PMID 23085394

microRNA: dme-miR-5-5p
